Data on one enzyme class from the literature (BRENDA)
Reaction: an L-amino acid + H2O + 2 cytochrome b = an alpha-keto acid + NH3 + 2 reduced cytochrome b
Substrates and products in Proteus myxofaciens: L-cysteine + H2O + 2 cytochrome b -> 2-oxo-3-thiopropanoate + NH3 + 2 reduced cytochrome b (product: 43% of the activitywith L-phenylalanine) [Motta 2016]; L-Dopa + H2O + 2 cytochrome b -> 3-(3,4-dihydroxyphenyl)-pyruvate + NH3 + 2 reduced cytochrome b (product: 56.7% of the activitywith L-phenylalanine) [Motta 2016]; L-isoleucine + H2O + 2 cytochrome b -> 3-methyl-2-oxo-pentanoate + NH3 + 2 reduced cytochrome b (product: 43% of the activitywith L-phenylalanine) [Motta 2016]; L-leucine + H2O + 2 cytochrome b -> 2-oxo-4-methylpentanoate + NH3 + 2 reduced cytochrome b (product: 99.2% of the activitywith L-phenylalanine) [Motta 2016]; L-methionine + H2O + 2 cytochrome b -> 4-methylsulfanyl-2-oxobutanoate + NH3 + 2 reduced cytochrome b (product: 86% of the activitywith L-phenylalanine) [Motta 2016]; L-phenylalanine + H2O + 2 cytochrome b -> phenylpyruvate + NH3 + 2 reduced cytochrome b [Motta 2016, Panataleone 2001]; L-phenylalanine + H2O + 2,6-dichlorophenolindophenol -> phenylpyruvate + NH3 + reduced 2,6-dichlorophenolindophenol (product: membrane-free enzyme can be assayed using 2,6-dichlorophenolindophenol as acceptor) [Motta 2016]; L-phenylalanine ethyl ester + H2O + 2 cytochrome b -> phenylpyruvate ethyl ester + NH3 + 2 reduced cytochrome b (product: 33% of the activitywith L-phenylalanine) [Motta 2016]; L-tryptophan + H2O + 2 cytochrome b -> 3-(1H-indol-3-yl)-2-oxopropanoic acid + NH3 + 2 reduced cytochrome b (product: 60.5% of the activitywith L-phenylalanine) [Motta 2016]; L-tyrosine + H2O + 2 cytochrome b -> 4-hydroxyphenylpyruvate + NH3 + 2 reduced cytochrome b (product: 13.7% of the activitywith L-phenylalanine) [Motta 2016]; the enzyme does not use dioxygen to reoxidize reduced FADH2 and does not produce hydrogen peroxide, instead, it uses a cytochrome b-like protein as an electron acceptor. No substrates: D-amino acids [Motta 2016]; L-cysteine + H2O + 2 cytochrome b -> 2-oxo-3-thiopropanoate + NH3 + 2 reduced cytochrome b (product: 71.5% of the activiy with L-phenylalanine) [Panataleone 2001]; L-isoleucine + H2O + 2 cytochrome b -> 3-methyl-2-oxo-pentanoate + NH3 + 2 reduced cytochrome b (product: 27.8% of the activiy with L-phenylalanine) [Panataleone 2001]; L-leucine + H2O + 2 cytochrome b -> 2-oxo-4-methylpentanoate + NH3 + 2 reduced cytochrome b (product: 111% of the activiy with L-phenylalanine) [Panataleone 2001]; L-methionine + H2O + 2 cytochrome b -> 4-methylsulfanyl-2-oxobutanoate + NH3 + 2 reduced cytochrome b (product: 102% of the activiy with L-phenylalanine) [Panataleone 2001]
Substrates and products in Proteus myxofaciens: L-tryptophan + H2O + 2 cytochrome b -> 3-(1H-indol-3-yl)-2-oxopropanoic acid + NH3 + 2 reduced cytochrome b (product: 90.6% of the activiy with L-phenylalanine) [Panataleone 2001]; L-tyrosine + H2O + 2 cytochrome b -> 4-hydroxyphenylpyruvate + NH3 + 2 reduced cytochrome b (product: 38.5% of the activiy with L-phenylalanine) [Panataleone 2001]; aliphatic, aromatic or sulfur-containing amino acids are preferred. The reaction has an absolute requirement for O2, releases NH3 and does not produce H2O2 [Panataleone 2001]
Cofactors in Proteus myxofaciens: FAD (an FAD isoalloxazine ring is exposed to solvent) [Motta 2016]
Inhibitors (-) in Proteus myxofaciens: no substrate inhibition up to 100 mM L-phenylalanine [Motta 2016]
KM in Proteus myxofaciens: 3.27 mM for L-phenylalanine (pH 7.5, 25°C) [Motta 2016]; 2.28 mM for L-phenylalanine (pH 7.5, 30°C) [Panataleone 2001]
kcat in Proteus myxofaciens: 8.5 s-1 for L-phenylalanine (pH 7.5, 25°C) [Motta 2016]
Specific activity in Proteus myxofaciens: 2.9 µmol/min/mg (pH 7.5, 25°C) [Motta 2016]
Localisation in Proteus myxofaciens: membrane (presene of a membrane environment is required for activity) [Motta 2016]
Variants in Proteus myxofaciens: a deleltion mutant lacking the N-terminal transmembrane alpha-helix, residues 1-27, i almost completely soluble, catalytic activity is below detection [Motta 2016]
Subunits in Proteus myxofaciens: monomer (1 * 49900, calculated, recombinant N-terminal deletion mutant) [Motta 2016]; x * 51000, SDS-PAGE [Panataleone 2001]
Molecular weight in Proteus myxofaciens: 44600 Da (gel filtration, recombinant N-terminal deletion mutant) [Motta 2016]; 49900 Da [Motta 2016]; 51000 Da (x * 51000, SDS-PAGE) [Panataleone 2001]
pH optimum in Proteus myxofaciens: 7-7.5 [Motta 2016]; 7.5 [Panataleone 2001]
pH range in Proteus myxofaciens: 5-9 (negligible activity bleow and above) [Motta 2016]
Temperature optimum in Proteus myxofaciens: 50 °C [Motta 2016]
Temperature range in Proteus myxofaciens: 70 °C (negligible activity) [Motta 2016]
Stability in Proteus myxofaciens: crude extract, 50% residual activity after 24 h at 25°C [Motta 2016]
Storage in Proteus myxofaciens: -20°C, 10% glycerol, 1 month, 50% residual activity [Motta 2016]; -80°C, 10% glycerol, 1 month, 75% residual activity [Motta 2016]
Crystal structure in Proteus myxofaciens: the overall fold resembles that of known amine or amino acid oxidases. An additional alpha+beta subdomain is placed close to the putative transmembrane alpha-helix and to the active-site entrance, an FAD isoalloxazine ring is exposed to solvent, and a large and accessible active site suits to bind large hydrophobic substrates. The enzyme requires substrate-induced conformational changes of part of the active site, particularly in Arg316 and Phe318, to achieve the correct geometry for catalysis [Motta 2016]
Cloning in Proteus myxofaciens: expression in Escherichia coli [Motta 2016, Panataleone 2001]
Substrates and products in Proteus mirabilis: L-arginine + H2O + 2 cytochrome b -> 2-oxo-5-guanidinopentanoic acid + NH3 + 2 reduced cytochrome b (product: 68% of the activity with L-phenylalanine) [Pelmont 1972]; L-histidine + H2O + 2 cytochrome b -> 2-oxo-4-imidazolepropionic acid + NH3 + 2 reduced cytochrome b (product: 174% of the activity with L-phenylalanine) [Pelmont 1972]; L-leucine + H2O + 2 cytochrome b -> 2-oxo-4-methylpentanoate + NH3 + 2 reduced cytochrome b (product: 69% of the activity with L-phenylalanine) [Pelmont 1972]; L-methionine + H2O + 2 cytochrome b -> 4-methylsulfanyl-2-oxobutanoate + NH3 + 2 reduced cytochrome b (product: 74% of the activity with L-phenylalanine) [Pelmont 1972]; L-norleucine + H2O + 2 cytochrome b -> 2-oxohexanoate + NH3 + 2 reduced cytochrome b (product: 82% of the activity with L-phenylalanine) [Pelmont 1972]; L-ornithine + H2O + 2 cytochrome b -> 2-oxo-5-aminopentanoate + NH3 + 2 reduced cytochrome b (product: 73% of the activity with L-phenylalanine) [Pelmont 1972]; L-phenylalanine + H2O + 2 cytochrome c -> phenylpyruvate + NH3 + 2 reduced cytochrome c (product: acceptor horse cytochrome c) [Pelmont 1972]; L-phenylalanine + H2O + dichlorophenolindophenol -> phenylpyruvate + NH3 + reduced dichlorophenolindophenol [Pelmont 1972]; one mol of phenylpyruvate is produced per half mol O2 used in the reaction. The process is carried on by amino acid specific flavoproteins and cytochromes b1, a1 and a2 of the respiratory chain [Pelmont 1972]
Localisation in Proteus mirabilis: membrane [Pelmont 1972]
pH optimum in Proteus mirabilis: 7.6 [Pelmont 1972]
Substrates and products in Proteus myxofaciens 4482: L-cysteine + H2O + 2 cytochrome b -> 2-oxo-3-thiopropanoate + NH3 + 2 reduced cytochrome b (product: 71.5% of the activiy with L-phenylalanine) [Panataleone 2001]; L-isoleucine + H2O + 2 cytochrome b -> 3-methyl-2-oxo-pentanoate + NH3 + 2 reduced cytochrome b (product: 27.8% of the activiy with L-phenylalanine) [Panataleone 2001]; L-leucine + H2O + 2 cytochrome b -> 2-oxo-4-methylpentanoate + NH3 + 2 reduced cytochrome b (product: 111% of the activiy with L-phenylalanine) [Panataleone 2001]; L-methionine + H2O + 2 cytochrome b -> 4-methylsulfanyl-2-oxobutanoate + NH3 + 2 reduced cytochrome b (product: 102% of the activiy with L-phenylalanine) [Panataleone 2001]; aliphatic, aromatic or sulfur-containing amino acids are preferred. The reaction has an absolute requirement for O2, releases NH3 and does not produce H2O2 [Panataleone 2001]

Enzyme: EC 1.4.99.B3: L-amino acid dehydrogenase (cytochrome b).
Class: Oxidoreductases > Acting on the CH-NH2 group of donors > With unknown physiological acceptors
Synonyms: L-amino acid deaminase, LAAD
Protein in Proteus myxofaciens: A0A158RFS7 [Motta 2016, Panataleone 2001]
Names used in Proteus myxofaciens: L-amino acid deaminase [Motta 2016]; LAAD [Motta 2016]
Protein in Proteus mirabilis: studied in [Pelmont 1972]
Protein in Proteus myxofaciens 4482: A0A158RFS7 [Panataleone 2001]

References:
[Pelmont 1972] Pelmont, J.; Arlaud, G.; Rossat, A.M. L-Amino acid oxidases of Proteus mirabilis: general properties (1972), Biochimie, 54, 1359-1374.
[Motta 2016] Motta, P.; Molla, G.; Pollegioni, L.; Nardini, M. Structure-function relationships in L-amino acid deaminase, a flavoprotein belonging to a novel class of biotechnologically relevant enzymes (2016), J. Biol. Chem., 291, 10457-75.
[Panataleone 2001] Panataleone, D.P.; Geller, A.M.; Taylor, P.P. Purification and characterization of an L-amino acid deaminase used to prepare unnatural amino acids (2001), J. Mol. Catal. B, 11, 795-803.